EC 2.7.1.114: AMP-thymidine kinase (BRENDA)
Reaction: AMP + thymidine = adenosine + dTMP
Class: Transferases > Transferring phosphorus-containing groups > Phosphotransferases with an alcohol group as acceptor
Synonyms: adenylate-nucleoside phosphotransferase, adenylic acid:deoxythymidine 5'-phosphotransferase, AMP:deoxythymidine 5'-phosphotransferase, AMP:deoxythymidine kinase, AMP:dThd kinase, thymidine phosphotransferase

Protein in Asplenium nidus: bird's nest fern [Grivell 1976]
Natural substrates and products in Asplenium nidus: AMP + thymidine -> adenosine + dTMP [Grivell 1976]
Substrates and products in Asplenium nidus: AMP + 5-bromodeoxyuridine -> adenosine + 5-bromodeoxyuridine 5'-phosphate [Grivell 1976]; AMP + adenosine -> adenosine + AMP [Grivell 1976]; AMP + cytidine -> adenosine + cytidine 5'-phosphate [Grivell 1976]; AMP + deoxyuridine -> adenosine + deoxyuridine 5'-phosphate [Grivell 1976]; AMP + guanosine -> adenosine + guanosine 5'-phosphate [Grivell 1976]; AMP + thymidine -> adenosine + dTMP (AMP can be substituted by GMP, dAMP, CMP, UMP, dUMP, dTMP) [Grivell 1976]; AMP + uridine -> adenosine + uridine 5'-phosphate [Grivell 1976]
Inhibitors (-) in Asplenium nidus: 1,10-phenanthroline [Grivell 1976]; 3',5'-cAMP [Grivell 1976]; adenosine [Grivell 1976]; CoCl2 [Grivell 1976]; MnCl2 [Grivell 1976]; NiCl2 [Grivell 1976]; uridine [Grivell 1976]
KM in Asplenium nidus: 0.11 mM for AMP (38°C, pH 7.5) [Grivell 1976]; 0.84-0.88 mM for thymidine (38°C, pH 7.5) [Grivell 1976]; 1.28 mM for adenosine (38°C, pH 7.5) [Grivell 1976]; 4.71 mM for uridine (38°C, pH 7.5) [Grivell 1976]
Specific activity in Asplenium nidus: 0.07 µmol/min/mg (senescent leaf) [Grivell 1976]; 0.84 µmol/min/mg (mature leaf) [Grivell 1976]; 0.91 µmol/min/mg (young mature leaf) [Grivell 1976]; 1.09 µmol/min/mg (immature leaf) [Grivell 1976]; 1.64 µmol/min/mg (young bud) [Grivell 1976]
Source tissue in Asplenium nidus: leaf [Grivell 1976]
Thermal stability in Asplenium nidus: 37 °C (60 min, 95% loss of activity) [Grivell 1976]; 63 °C (5 min, complete inactivation) [Grivell 1976]
Stability in Asplenium nidus: bovine serum albumin stabilizes [Grivell 1976]; not stabilized by AMP or thymidine [Grivell 1976]
Storage in Asplenium nidus: 0°C, 6 months, 20% loss of activity [Grivell 1976]
Purification in Asplenium nidus: partial [Grivell 1976]

Protein in Herpes simplex virus: type 1; hamster BHK cells infected with virus [Falke 1981]; type 1 [Labenz 1984]
Natural substrates and products in Herpes simplex virus: AMP + thymidine -> adenosine + dTMP [Falke 1981, Labenz 1984]
Inhibitors (-) in Herpes simplex virus: 9-beta-D-Arabinofuranosyladenine 5'-monophosphate [Labenz 1984]
KM in Herpes simplex virus: 0.0021 mM for thymidine (37°C, pH 7.8) [Falke 1981]; 0.0023 mM for AMP (37°C, pH 7.8) [Falke 1981]
Specific activity in Herpes simplex virus: 42.2 µmol/min/mg [Falke 1981]
Molecular weight in Herpes simplex virus: 90600-111000 Da (glycerol density gradient centrifugation) [Falke 1981]
pH optimum in Herpes simplex virus: 7.6 [Falke 1981]
pH range in Herpes simplex virus: 6.3-8.8 (17% of maximal activity at pH 6.3, 32% of maximal activity at pH 8.8) [Falke 1981]
Temperature optimum in Herpes simplex virus: 37-38 °C [Falke 1981]
Purification in Herpes simplex virus: type 1, hamster BHK-cells infected with virus [Falke 1981]

Protein in Helianthus tuberosus: Jerusalem artichoke [Grivell 1976]
Natural substrates and products in Helianthus tuberosus: AMP + thymidine -> adenosine + dTMP [Grivell 1976]
Specific activity in Helianthus tuberosus: 0.01 µmol/min/mg (stem) [Grivell 1976]; 0.29 µmol/min/mg (mature leaf) [Grivell 1976]; 0.47 µmol/min/mg (young and expanded leaf) [Grivell 1976]
Source tissue in Helianthus tuberosus: leaf [Grivell 1976]; stem [Grivell 1976]

Protein in Hordeum vulgare: barley [Grivell 1976]
Natural substrates and products in Hordeum vulgare: AMP + thymidine -> adenosine + dTMP [Grivell 1976]
Specific activity in Hordeum vulgare: 0.05 µmol/min/mg (roots) [Grivell 1976]; 0.06 µmol/min/mg (tops) [Grivell 1976]
Source tissue in Hordeum vulgare: root [Grivell 1976]

Protein in Epidendrum hybrid: crucifix orchid [Grivell 1976]
Natural substrates and products in Epidendrum hybrid: AMP + thymidine -> adenosine + dTMP [Grivell 1976]
Specific activity in Epidendrum hybrid: 0.05 µmol/min/mg (leaf) [Grivell 1976]
Source tissue in Epidendrum hybrid: leaf [Grivell 1976]

Protein in Medicago sativa: lucerne [Grivell 1976]
Natural substrates and products in Medicago sativa: AMP + thymidine -> adenosine + dTMP [Grivell 1976]
Specific activity in Medicago sativa: 0.002 µmol/min/mg (leaf) [Grivell 1976]
Source tissue in Medicago sativa: pollen [Grivell 1976]

References:
[Falke 1981] Falke, D.; Nehrbass, W.; Brauer, D.; Müller, W.E.G. Adenylic acid: deoxythymidine 5-phosphotransferase: evidence for the existence of a novel Herpes simplex virus-induced enzyme (1981), J. Gen. Virol., 53, 247-255.
[Grivell 1976] Grivell, A.R.; Jackson, J.F. Thymidine phosphotransferase and nucleotide phosphohydrolase of the fern Asplenium nidus. General properties and inhibition by adenosine 3:5-cyclic monophosphate (1976), Biochem. J., 155, 571-581.
[Labenz 1984] Labenz, J.; Müller, W.E.G.; Falke, D. Inhibition of the Herpes simplex virus-coded thymidine kinase-complex by 9-beta-D-arabinofuranosyladenine 5-monophosphate (ara-AMP) and 9-(2-hydroxyethoxymethyl)guanine-monophosphate (acyclo-GMP) (1984), Arch. Virol., 81, 205-212.